ALDH1B1: innate immunity interactions
Curated in InnateDB. Organism: Homo sapiens.

- ADRB2 interacts with ALDH1B1 (physical association). affinity chromatography technology, epithelial cell, embryonic kidney cell line, PMID 23798571